Organism: Homo sapiens
Category: Drug Action

Compounds and other labels in the diagram:
Salicylic acid

Pathway: Salicylic acid Drug Metabolism Action Pathway (PW145036)